Reaction: 3-hydroxydodecanoyl-acp (MNXM10027) + NADP(+) (MNXM5) = 3-oxododecanoyl-acp (MNXM728599) + NADPH (MNXM738702)
Not balanced or not checked.
Compounds:
- 3-hydroxydodecanoyl-acp (MNXM10027; seedM:cpd16854)
- NADP(+) (MNXM5; chebi:58349), C21H25N7O17P3, charge -3, SMILES NC(=O)C1=CC=C[N+]([C@@H]2O[C@H](COP(=O)([O-])OP(=O)([O-])OC[C@H]3O[C@@H](N4C=NC5=C4N=CN=C5N)[C@H](OP(=O)([O-])[O-])[C@@H]3O)[C@@H](O)[C@H]2O)=C1
- 3-oxododecanoyl-acp (MNXM728599; seedM:cpd11489)
- NADPH (MNXM738702; chebi:57783), C21H26N7O17P3, charge -4, SMILES NC(=O)C1=CN([C@@H]2O[C@H](COP(=O)([O-])OP(=O)([O-])OC[C@H]3O[C@@H](N4C=NC5=C4N=CN=C5N)[C@H](OP(=O)([O-])[O-])[C@@H]3O)[C@@H](O)[C@H]2O)C=CC1

The same reaction in each source database:
- ModelSEED: NADPH + H+ + 3-oxododecanoyl-acp = NADP + 3-hydroxydodecanoyl-acp

Names: 3-oxoacyl-[acyl-carrier-protein] reductase; FAS2_5_2; Mitochondrial 3-oxoacyl-[acyl-carrier-protein] reductase; OAR1_5

Source identifiers: ModelSEED rxn12942, ModelSEED rxn30172
MetaNetX MNXR137227
